Pathway figure: Multiple mechanisms of environmental stress regulating CSC transcription A The immune cells in TME activate the STAT, Wnt, AKT and Notch pathway of CSC by mainly releasing cytokines (IL-6) and inducing contact
Paper: Transcriptional regulation of cancer stem cell: regulatory factors elucidation and cancer treatment strategies. Zhengyue Zhang, et al. J Exp Clin Cancer Res. 2024;43(NA). PMC10986082, F2
Text mining of the figure suggests these Homo sapiens genes: CD44, POSTN, TF, CTNNB1, MTOR, TAM

Caption: Multiple mechanisms of environmental stress regulating CSC transcription A The immune cells in TME activate the STAT, Wnt, AKT and Notch pathway of CSC by mainly releasing cytokines (IL-6) and inducing contact. CAFs secrete various substances (cytokines, POSTN, miRNA) to stimulate distinct pathways of CSC (Wnt/β-Catenin, PI3K/AKT/mTOR, STAT). ECM exerts effect on the PI3K and Hh pathways, as well as transcription of pluripotent TFs through mechanical stress and CSC markers (CD44). B Hypoxia causes the production of HIF and ROS. HIF-1 secretes miRNAs and activates the Wnt, Notch, PI3K/mTOR pathways, as well as acts on histone modifications. HIF-2 tends to directly regulate the gene expression of various TFs. Hypoxia induced ROS may support a transcription promoting role of CSCs. C OXPHOS occurring in the mitochondria of CSC can indirectly affect (through the release of ROS) or directly bear on the expression and effect of TFs. The alterations of mitochondrial function and state (mitochondrial fission and mitophagy) regulate the expression of TFs. The key enzymes in the CSC glycolysis process act on TF through the Hippo pathway and cell marker (CD133). Lactate metabolism plays a role in histone modification (lactylation) of CSC and ubiquitination of TF proteins. Lipid metabolism (LDs and FAO) is associated with the Wnt, Notch, Hippo, Hh and PI3K/AKT pathways and makes a difference in histone modifications (acetylation). Gln deprivation promotes pluripotent gene silencing and increases histone trimethylation
